TMEM41A (Homo sapiens): relations recorded in Comparative Toxicogenomics Database
Pathway Commons computed the links between genes from records about chemicals. Many just mean that two genes share a chemical or a treatment in the cited papers.

TMEM41A has its expression controlled by INS [PMID 28628672]; PPARA [PMID 19710929].
TMEM41A is affected by 2,3,7,8-tetrachlorodibenzodioxine [PMID 20106945, 21632981]; 3-isobutyl-1-methyl-7H-xanthine [PMID 28628672]; CGP 52608 [PMID 28238834]; N(alpha)-methyl-L-tryptophan [PMID 31054353]; Rosiglitazone [PMID 25572481]; all-trans-retinoic acid [PMID 33167477]; benzo[a]pyrene [PMID 20106945, 21632981, 27901495, 32234424]; bisphenol A [PMID 28628672, 33376534]; cyclosporin A [PMID 20106945]; dexamethasone [PMID 28628672]; doxorubicin [PMID 29803840]; fonofos [PMID 22847954]; indometacin [PMID 28628672]; paracetamol [PMID 21420995, 22230336, 32479839, 33387578]; parathion [PMID 22847954]; perfluorooctanoic acid [PMID 26879310]; pirinixic acid [PMID 19710929]; sunitinib [PMID 31533062]; terbufos [PMID 22847954].
TMEM41A is in a complex with RORA.